Curated chemical-gene interactions, Comparative Toxicogenomics Database
Organism: Homo sapiens

The compound results in decreased activity of protein:
- CES1 (PMID 35278473)

Interactions in context:
- the compound inhibits the reaction [[CES1 protein results in increased metabolism of Oseltamivir] which results in increased abundance of oseltamivir carboxylate] (PMID 35278473)

Compound: 7,8-dihydromethysticin (MeSH C107882)
